Cd3g
Organism: Mus musculus
Protein name: T-cell surface glycoprotein CD3 gamma chain

Ligands in cell-cell communication lists:
B2m (Beta-2-microglobulin): listed by Cain 2020, LIANA mouse consensus, OmniPath ligrecextra, Skelly 2018; PMID 32196115
A7VMS6: listed by OmniPath ligrecextra; PMID 31848223, 32196115
Avp (Vasopressin-neurophysin 2-copeptin): listed by NicheNet v1; predicted
Egf (Pro-epidermal growth factor): listed by NicheNet v1; predicted
H2-D1 (H-2 class I histocompatibility antigen, D-B alpha chain): listed by OmniPath ligrecextra; PMID 31848223, 32196115
H2-K1 (H-2 class I histocompatibility antigen, K-B alpha chain): listed by LIANA mouse consensus
H2-Q10 (H-2 class I histocompatibility antigen, Q10 alpha chain): listed by OmniPath ligrecextra; PMID 31848223, 32196115
H2-Q7 (H-2 class I histocompatibility antigen, Q7 alpha chain): listed by OmniPath ligrecextra; PMID 31848223, 32196115
Pik3cb (Phosphatidylinositol 4,5-bisphosphate 3-kinase catalytic subunit beta isoform): listed by NicheNet v1; predicted
Wnt5a (Protein Wnt-5a): listed by NicheNet v1; predicted